Relations of Homo sapiens TRIM2 in Comparative Toxicogenomics Database, through Pathway Commons
This database curates links between chemicals and genes. Its gene-to-gene pairs are inferred by rule, often only because both genes are linked to the same chemical, so the cited papers may not show a direct effect.

TRIM2 has its expression controlled by NOG [PMID 27188386].
TRIM2 has its state changed by ADIPOQ [PMID 19081562, 27156127]; AKR1C3 [PMID 19010312, 20036328, 27156127]; BMP15 [PMID 22366471, 27156127]; BMP2 [PMID 23313114, 27156127]; CGA [PMID 19501113, 20378682, 22451503, 27156127]; CGB3 [PMID 8263139, 18191855, 19368227, 20130263, 22429990, 22461451 and 2 more]; CGB5 [PMID 8263139, 18191855, 19368227, 20130263, 22429990, 22461451 and 2 more]; CGB8 [PMID 8263139, 18191855, 19368227, 20130263, 22429990, 22461451 and 2 more]; COMT [PMID 15288375, 27156127]; CYP19A1 [PMID 9435150, 16024248, 16030167, 16054388, 16569475, 21259292 and 4 more]; CYP1A1 [PMID 27156127, 31374317]; CYP2C19 [PMID 9714305, 27156127]; ESR1 [PMID 16061840, 27156127]; ESRRA [PMID 20351196, 27156127]; FGF8 [PMID 27156127]; FGF9 [PMID 22798350, 27156127]; FSHB [PMID 8263139, 17028438, 18535249, 19081562, 19501113, 22067323 and 12 more]; GDF9 [PMID 22366471, 27156127]; HSD17B1 [PMID 16054388, 18855374, 27156127]; HSD17B12 [PMID 16166196, 17280614, 17641292, 27156127]; HSD17B2 [PMID 16054388, 27156127]; HSD17B4 [PMID 16054388, 27156127]; HSD17B7 [PMID 16054388, 27156127]; IGF1 [PMID 17656051, 19081562, 21239528, 21315524, 22798350, 23152920 and 2 more]; IGF2 [PMID 24055520, 27156127].
TRIM2 has its state changed by LHB [PMID 8263139, 19394185, 23433069, 27156127]; NAMPT [PMID 23315983, 27156127]; PRL [PMID 2943108, 12650681, 27156127]; SULT1E1 [PMID 27156127]; TGFB1 [PMID 18635743, 27156127]; TNF [PMID 16030167, 27156127].
TRIM2 is affected by 17beta-estradiol [PMID 27156127]; 2-methylcholine [PMID 21179406]; 3-isobutyl-1-methyl-7H-xanthine [PMID 16997883]; 8-Br-cAMP [PMID 16997883, 20147733]; FR900359 [PMID 37730182]; N(alpha)-methyl-L-tryptophan [PMID 31054353]; S-(1,2-dichlorovinyl)-L-cysteine [PMID 35811015]; aflatoxin B1 [PMID 27153756]; all-trans-retinoic acid [PMID 16788091, 21934132]; benzo[a]pyrene [PMID 27901495]; bisphenol A [PMID 29275510]; caffeine [PMID 35688186]; calcitriol [PMID 16002434]; cobalt dichloride [PMID 19320972]; copper(II) sulfate [PMID 19549813]; coumarin [PMID 35688186]; cyclosporin A [PMID 19770486, 20106945, 25562108]; dexamethasone [PMID 16997883]; dorsomorphin [PMID 27188386]; fulvestrant [PMID 31601247]; hydrogen peroxide [PMID 20044591]; lipopolysaccharide [PMID 35811015]; menadione [PMID 20044591]; mercury dibromide [PMID 26272509, 27188386]; methylmercury chloride [PMID 28001369].
TRIM2 is affected by nickel atom [PMID 24768652]; paraquat [PMID 35182771]; perfluorooctane-1-sulfonic acid [PMID 27153767]; perfluorooctanoic acid [PMID 36326898]; phenylmercury acetate [PMID 26272509, 27188386]; rotenone [PMID 33512557]; silicon dioxide [PMID 25351596, 25895662]; sodium arsenite [PMID 28595984, 34032870]; sulindac [PMID 11906190]; sunitinib [PMID 31533062]; temozolomide [PMID 31758290]; thapsigargin [PMID 29453283]; torcetrapib [PMID 23228038]; valproic acid [PMID 17963808, 25979313, 29154799]; vorinostat [PMID 27188386].
TRIM2 is in a complex with ESR1.